Pathway: riboflavin biosynthesis
Organism: Buchnera aphidicola subsp. Acyrthosiphon pisum (strain 5A)

Class: Cofactor biosynthesis

Sub-pathway: 2-hydroxy-3-oxobutyl phosphate from D-ribulose 5-phosphate
Step 1 of 1: 3,4-dihydroxy-2-butanone 4-phosphate synthase, gene ribB (BUAP5A_058), UniProt B8D8L7, EC 4.1.99.12
  D-ribulose 5-phosphate = (2S)-2-hydroxy-3-oxobutyl phosphate + formate + H(+) [RHEA:18457]
  Cofactors: Mg(2+), Mn(2+)
  Evidence for the pathway: by sequence model

Sub-pathway: riboflavin from 2-hydroxy-3-oxobutyl phosphate and 5-amino-6-(D-ribitylamino)uracil
Step 1 of 2: 6,7-dimethyl-8-ribityllumazine synthase, gene ribH (BUAP5A_452), UniProt B8D9N6, EC 2.5.1.78
  (2S)-2-hydroxy-3-oxobutyl phosphate + 5-amino-6-(D-ribitylamino)uracil = 6,7-dimethyl-8-(1-D-ribityl)lumazine + phosphate + 2 H2O + H(+) [RHEA:26152]
  Function: Catalyzes the formation of 6,7-dimethyl-8-ribityllumazine by condensation of 5-amino-6-(D-ribitylamino)uracil with 3,4-dihydroxy-2-butanone 4-phosphate. This is the penultimate step in the biosynthesis of riboflavin.
  Evidence for the pathway: by sequence model
